Catecholamine Derivatives as Novel Crosslinkers for the Synthesis of Versatile Biopolymers
Catecholamine Derivatives as Novel Crosslinkers for the Synthesis of Versatile Biopolymers. Manickam Sugumaran, et al. J Funct Biomater. 2023 Sep;14(9):449. PMC10531651, F24

A bird’s-eye view of the reactions summarized in this review. Simple dopa and dopamine after the initial oxidation to their corresponding quinones often exhibit intramolecular cyclization and further oxidation to dihydroxyindolic compounds which suffer oxidative polymerization to produce melanin pigments. Although the reactive species formed in the pathway can exhibit external reactivities to a certain extent, mostly internal reactions seem to dominate in the case of dopa and dopamine. On the other hand, NADA and NBAD, which are major sclerotizing precursors for hardening and strengthening the exoskeletons of insects, mostly exhibit external reactivities and glue to structural proteins and carbohydrate polymers, generating different kinds of biomaterials. Peptidyl dopa derivatives as well as peptidyl dehydrodopa derivatives also show mostly external reactivities and produce biomaterials exhibiting different strengths and elasticities. All biopolymers formed from catecholamines are capable of exhibiting antioxidant as well as antibiotic properties to varying degrees.
